Organism: Homo sapiens

Regulation collected from pathway and interaction resources:
1. Binding partners, no direction known: AR [CancerCellMap, Cui2007, NetPath, Wang; PMID 11719514]; BACH2 [BioGRID, HINT, HPRD; PMID 10669750, 33961781]; MITF [HPRD, Lit-BM-17; PMID 11751862]; RBPMS [HuRI, IntAct; PMID 27107012, 32296183]

Intercellular roles and location: intracellular
NetPath pathways: Androgen receptor (AR)

Target: PATZ1
Identifier: Q9HBE1
Protein name: POZ-, AT hook-, and zinc finger-containing protein 1